Relations of Homo sapiens PYGB in PhosphoSitePlus, through Pathway Commons

PYGB has its phosphorylation controlled by LMTK2 [PMID 16887929, 17081983, 18707149, 19764811, 20815410, 21406692 and 5 more]; PHKA1 [PMID 2667896, 16887929, 17081983, 18707149, 19764811, 20815410 and 6 more].